Current model of LOX-1-dependent signal transduction
Proteolytic Regulation of the Lectin-Like Oxidized Lipoprotein Receptor LOX-1. Torben Mentrup, et al. Front Cardiovasc Med. 2020;7:594441. PMC7856673, F1

Current model of LOX-1-dependent signal transduction. (A) Schematic overview of the protein domains of murine LOX-1 indicating positions of the intracellular domain (ICD), the transmembrane domain (TMD), the neck domain and the ligand binding C-type lectin domain (CTLD). The overall domain structure of human LOX-1 is similar to that of murine LOX-1. (B) Binding of oxLDL to LOX-1 at the cell surface induces various signaling responses. These activate endothelial cells, can lead to endothelial dysfunction and finally promote the development of atherosclerotic plaques. The initial mechanisms by which LOX-1 initiates signaling are only partly understood. An interaction of LOX-1 with the cytosolic proteins ROCK2 and ARHGEF1 was suggested to be involved in triggering signal transduction. However, it is not yet clear how precisely these proteins couple to downstream pathways and in light of the pleiotropic response it seems likely that further mechanisms are involved here. Different downstream axes have been described, which may be significantly interconnected. These include the GTPases RhoA and Rac, which have been linked with oxLDL-induced production of reactive oxygen species (ROS). Furthermore, activation of the NFκB pathway as well as other effector kinases including ERK1/2 and p38 MAP kinases has been reported. Several transcriptional targets, which are upregulated by oxLDL-induced LOX-1 activation, were identified such as different cytokines/chemokines, adhesion molecules, and members of the matrix metalloprotease family.

Candidate Homo sapiens genes, from OCR of the figure and alias matching: ROCK2, ARHGEF1, RHOA, SRC, CXCL2, VCAM1, ICAM1
